RCC2 (Homo sapiens): relations recorded in Comparative Toxicogenomics Database
This database curates links between chemicals and genes. Its gene-to-gene pairs are inferred by rule, often only because both genes are linked to the same chemical, so the cited papers may not show a direct effect.

RCC2 has its expression controlled by FGF2 [PMID 37664457].
RCC2 has its state changed by OGA.
RCC2 is affected by 2-methylcholine [PMID 21179406]; 3,3',5,5'-tetrabromobisphenol A [PMID 31675489]; Arsenic [PMID 25304211]; FR900359 [PMID 37730182]; Lactic Acid [PMID 30851411]; Resveratrol [PMID 23557933]; Zinc deficiency [PMID 22171008]; acrylamide [PMID 28959563, 32763439]; aflatoxin B1 [PMID 20106945, 22100608]; all-trans-retinoic acid [PMID 33167477]; aristolochic acid A [PMID 33212167]; atrazine [PMID 22378314]; belinostat [PMID 19606018]; benzo[a]pyrene [PMID 27901495, 30157460, 32234424]; bis(2-ethylhexyl) phthalate [PMID 31163220]; bisphenol A [PMID 37567409]; cadmium atom [PMID 35301059]; cisplatin [PMID 27594783]; cobalt dichloride [PMID 19320972]; cyclosporin A [PMID 20106945]; decabromodiphenyl ether [PMID 31675489]; dicrotophos [PMID 28302478]; enzyme inhibitor [PMID 23301498]; ivermectin [PMID 32959892]; lead(0) [PMID 28903495].
RCC2 is affected by perfluorononanoic acid [PMID 32588087]; ribonucleotide; temozolomide [PMID 31758290]; trichostatin A [PMID 19606018, 28542535]; valproic acid [PMID 17963808, 19101580, 23179753, 25979313, 28001369].